A KEGG ortholog group

Functional classification:
- KEGG Orthology (KO) > Brite Hierarchies > Protein families: metabolism > Peptidases and inhibitors
- Peptidases and inhibitors > Serine peptidases > Family S33

This ortholog is abhydrolase domain-containing protein 8.
KEGG ortholog K13701
Symbol: ABHD8

Genes in model organisms:
- Homo sapiens (human): ABHD8
- Mus musculus (house mouse): Abhd8
- Rattus norvegicus (rat): Abhd8
- Danio rerio (zebrafish): abhd8b, abhd8a

References:
- Inoue S et al. Growth suppression of Escherichia coli by induction of expression of mammalian genes with transmembrane or ATPase domains. Biochem Biophys Res Commun 268:553-61 (2000) PMID:10679242
